Pathway figure: Novel Antimalarial Tetrazoles and Amides Active Against the Hemoglobin Degradation Pathway in Plasmodium falciparum
Paper: PMC7997635
